Curated chemical-gene interactions, Comparative Toxicogenomics Database
Organism: Homo sapiens

Interactions in context:
- the compound promotes the reaction [Oxygen deficiency results in increased cleavage of CASP3 protein] (PMID 20530905)
- the compound results in increased cleavage of and results in increased activity of CASP9 protein (PMID 20530905)
- the compound inhibits the reaction [Oxygen deficiency results in increased expression of HIF1A protein] (PMID 20530905)
- the compound promotes the reaction [Oxygen deficiency results in increased cleavage of PARP1 protein] (PMID 20530905)

Compound: N-ethoxymethyl-3-amino-1,2,4-benzotriazine-1,4-dioxide (MeSH C552435)
